SynGO synapse annotation of Erc1
GO-CAM causal activity model. Organism: Mus musculus.
Rationale: It is demonstrated that ELKS1 is required to maintain the structural integrity of the active zone. Genetic removal of active zone proteins RIM1, RIM2, ELKS1 and ELKS2 leads to a loss of Bassoon, Munc13 and Piccolo, and a reduction of RIMBP2 and Cav2.1 (Figure 1), thus showing a severe reduction of the active zone. In line with disruption of the active zone, multiple essential functions of the presynaptic terminal are affected, including vesicle docking (figure 2), vesicle priming (figure 7), spontaneous and action potential induced fusion (figure 3 and 5) and calcium influx (figure 4). Removal of RIM1/2 or ELKS1/2 alone is not sufficient to disrupt the active zone (figure 7).. Experimental description: The quadruple homozygote floxed mice for RIM1αβ, RIM2αβγ, ELKS1α, and ELKS2α were generated by crossing single conditional knockout mice (Kaeser et al., 2008; Kaeser et al., 2009; Kaeser et al., 2011 ; Liu et al., 2014).
Gene products: Erc1

Annotated activities:
1. structural constituent of presynaptic active zone, enabled by Erc1 [cell fractionation, cell-based assay, confocal microscopy, electron microscopy, knockout, patch-clamp recording, qualitative western immunoblotting: PMID 27537483]
   occurs in: hippocampal formation [PMID 27537483]